Schematic and simplified overview of the intracellular transduction cascades induced by 5-HT2AR TrkB and Sig-1R receptor activation by psychedelics
A Comprehensive Review of the Current Status of the Cellular Neurobiology of Psychedelics. Blerida Banushi, et al. Biology (Basel). 2023 Nov;12(11). PMC10669348, F3

Schematic and simplified overview of the intracellular transduction cascades induced by 5-HT2AR TrkB and Sig-1R receptor activation by psychedelics. It is essential to emphasize that our understanding of the activation or inhibition of specific pathways and the precise molecular mechanisms responsible for triggering plasticity in specific neuron types remains incomplete. This figure illustrates the mechanisms associated with heightened plasticity within these pathways. Psychedelics (such as LSD, psilocin, and mescaline) bind to TrkB dimers, stabilizing their conformation. Furthermore, they enhance the localization of TrkB dimers within lipid rafts, thereby extending their signaling via PLCγ1. The BDNF/TrkB signaling pathway (black arrows) initiates with BDNF activating TrkB, prompting autophosphorylation of tyrosine residues within TrkB’s intracellular C-terminal domain (specifically Tyr490 and Tyr515), followed by the recruitment of SHC. This, in turn, leads to the binding of GRB2, which subsequently associates with SOS and GTPase RAS to form a complex, thereby initiating the ERK cascade. This cascade ultimately results in the activation of the CREB transcription factor. CREB, in turn, mediates the transcription of genes essential for neuronal survival, differentiation, BDNF production, neurogenesis, neuroprotection, neurite outgrowth, synaptic plasticity, and myelination. Activation of Tyr515 in TrkB also activates the PI3K signaling pathway through GAB1 and the SHC/GRB2/SOS complex, subsequently leading to the activation of protein kinase AKT and CREB. Both Akt and ERK activate mTOR, which is associated with downstream processes involving dendritic growth, AMPAR expression, and overall neuronal survival. Additionally, the phosphorylation of TrkB’s Tyr816 residue activates the phospholipase Cγ (PLCγ) pathway, generating IP3 and DAG. IP3 activates its receptor (IP3R) in the endoplasmic reticulum (ER), causing the release of calcium (Ca2+) from the ER and activating Ca2+/CaM/CaMKII which in turn activates CREB. DAG activates PKC, leading to ERK activation and synaptic plasticity. After being released into the extracellular space, glutamate binds to ionotropic glutamate receptors, including NMDA receptors (NMDARs) and AMPA receptors (AMPARs), as well as metabotropic glutamate receptors (mGluR1 to mGluR8), located on the membranes of both postsynaptic and presynaptic neurons. Upon binding, these receptors initiate various responses, such as membrane depolarization, activation of intracellular messenger cascades, modulation of local protein synthesis, and ultimately, gene expression. The surface expression and function of NMDARs and AMPARs are dynamically regulated through processes involving protein synthesis, degradation, and receptor trafficking between the postsynaptic membrane and endosomes. This insertion and removal of postsynaptic receptors provides a mechanism for the long-term modulation of synaptic strength [122]. Psychedelic compounds exhibit a high affinity for 5-HT2R, leading to the activation of G-protein and β-arrestin signaling pathways (red arrows). Downstream for 5-HT2R activation, these pathways intersect with both PI3K/Akt and ERK kinases, similar to the BDNF/TrkB signaling pathway. This activation results in enhanced neural plasticity. A theoretical model illustrating the signaling pathway of DMT through Sig-1R at MAMs suggests that, at endogenous affinity concentrations (14 μM), DMT binds to Sig-1R, triggering the dissociation of Sig-1R from BiP. This enables Sig-1R to function as a molecular chaperone for IP3R, resulting in an increased flow of Ca2+ from the ER into the mitochondria. This, in turn, activates the TCA cycle and enhances the production of ATP. However, at higher concentrations (100 μM), DMT induces the translocation of Sig-1Rs from the MAM to the plasma membrane (dashed inhibitory lines), leading to the inhibition of ion channels. BDNF = brain-derived neurotrophic factor; TrkB = tropomyosin-related kinase B; LSD = lysergic acid diethylamide; SHC = src homology domain containing; SOS = son of sevenless; Ras = GTP binding protein; Raf = Ras associated factor; MEK = MAP/Erk kinase; mTOR = mammalian target of rapamycin; ERK = extracellular signal regulated kinase; GRB2 = growth factor receptor bound protein 2; GAB1 = GRB-associated binder 1; PLC = phospholipase C γ; IP3 = inositol-1, 4, 5-triphosphate; DAG = diacylglycerol; PI3K = phosphatidylinositol 3-kinase; CaMKII = calcium/calmodulin-dependent kinase; CREB = cAMP-calcium response element binding protein; AMPA = α-amino-3-hydroxy-5-methyl-4-isoxazolepropionic acid; Sig-1R = sigma-1 receptor; DMT = N,N-dimethyltryptamine; BiP = immunoglobulin protein; MAMs = mitochondria-associated ER membrane; ER = endoplasmic reticulum; TCA = tricarboxylic acid; AT P = adenosine triphosphate; ADP = adenosine diphosphate. Generated using Biorender, https://biorender.com/, accessed on 20 September 2023.

Automatic matches of the figure's words to Homo sapiens gene names (unchecked): BDNF, GRB2, MTOR
